iAF692: Other
Organism: Methanosarcina barkeri str. Fusaro
15 reactions and 26 genes.

reaction | equation | compartment | EC | gene rule | PMID
ATRZCH | Atrazine + H2O -> Chloride + H+ + Hydroxyatrazine | cytosol | 3.8.1.8 | Mbar_A3252 | -
CAT: Catalase | 2 Hydrogen peroxide -> 2 H2O + O2 | cytosol | 1.11.1.21, 1.11.1.6 | Mbar_A0814 | -
ACLDC: Acetolactate decarboxylase | (S)-2-Acetolactate + H+ -> R Acetoin + CO2 | cytosol | 4.1.1.5 | Mbar_A2916 or Mbar_A2915 | -
AHXDH | N-(6-Aminohexanoyl)-6-aminohexanoate + H2O -> 2 6-Aminohexanoate | cytosol | 3.5.1.46 | Mbar_A1202 | -
DHPM1: Dihydropyrimidinase (5,6-dihydrouracil) | 5,6-dihydrouracil + H2O -> N-Carbamoyl-beta-alanine + H+ | cytosol | 3.5.2.2 | Mbar_A2491 or Mbar_A1068 or Mbar_A0141 or Mbar_A1067 or Mbar_A2490 | -
CMLDC: 4 carboxymuconolactone decarboxylase | 4-Carboxymuconolactone -> 5-Oxo-4,5-dihydrofuran-2-acetate + CO2 + H+ | cytosol | 4.1.1.44 | Mbar_A0700 or Mbar_A3514 | -
DHPM2: Dihydropyrimidinase (dihydrothymine) | 5,6-Dihydrothymine + H2O -> 3-Ureidoisobutyrate + H+ | cytosol | 3.5.2.2 | Mbar_A2491 or Mbar_A1068 or Mbar_A0141 or Mbar_A1067 or Mbar_A2490 | -
F4H2O | 2 Coenzyme ferredoxin 420-2 (reduced) + O2 <-> 2 Coenzyme ferredoxin 420-2 (oxidized) + 2 H2O | cytosol | - | Mbar_A2179 or Mbar_A3353 | -
NIT_n1p4: NIT n1p4 | 32 ATP + 8 Ferredoxin (reduced) 2[4Fe-4S] + 32 H2O + Nitrogen -> 32 ADP + 8 Ferredoxin (oxidized) 2[4Fe-4S] + Hydrogen + 6 H+ + 2 Ammonium + 32 Phosphate | cytosol | - | (Mbar_A2281 and Mbar_A2278 and Mbar_A2277 and Mbar_A2276) or (Mbar_A0167 and Mbar_A0171 and Mbar_A0168) | -
PRPPP | H2O + 5-Phospho-alpha-D-ribose 1-diphosphate -> H+ + Phosphate + D-Ribose 1,5-bisphosphate | cytosol | 3.6.1 | - | -
RBPI | D-Ribose 1,5-bisphosphate -> D-Ribulose 1,5-bisphosphate | cytosol | 5.3.1.29 | Mbar_A2100 | -
HCO3E: HCO3 equilibration reaction | CO2 + H2O <-> H+ + Bicarbonate | cytosol | 4.2.1.1 | Mbar_A3020 | -
OXADC: Oxalate decarboxylase | H+ + Oxalate -> CO2 + Formate | cytosol | 4.1.1.2 | - | -
SPODM: Superoxide dismutase | 2 H+ + 2 Superoxide anion -> Hydrogen peroxide + O2 | cytosol | 1.15.1.1 | Mbar_A3589 and Mbar_A2345 | -
PPK2: Polyphosphate kinase | ATP + Diphosphate -> ADP + Inorganic triphosphate | cytosol | - | Mbar_A1195 | -